BUB1B-PAK6 (Homo sapiens): relations recorded in Comparative Toxicogenomics Database
This database curates links between chemicals and genes. Its gene-to-gene pairs are inferred by rule, often only because both genes are linked to the same chemical, so the cited papers may not show a direct effect.

BUB1B-PAK6 has its expression controlled by TGFB1 [PMID 30165855].
BUB1B-PAK6 is affected by 17beta-estradiol [PMID 30165855]; aflatoxin M1 [PMID 30928695]; sodium arsenite [PMID 34032870].